MetaCyc pathway: lotaustralin biosynthesis

13 reactions in ModelSEED biochemistry, ordered through shared intermediates.

1. rxn25721 | CYP79D3 | NADPH + O2 + L-Isoleucine => H2O + NADP + 2-(hydroxyamino)-3-methylpentanoate
2. rxn25725 | CYP79D3 | NADPH + O2 + H+ + 2-(hydroxyamino)-3-methylpentanoate => H2O + NADP + N,N-dihydroxy-L-isoleucine
3. rxn25727 | L-isoleucine,NADPH:oxygen oxidoreductase (N-hydroxylating) | H+ + N,N-dihydroxy-L-isoleucine => H2O + CO2 + (E)-2-methylbutanal oxime
4. rxn25729 | 2-methylbutanal oxime cis-trans isomerase | (E)-2-methylbutanal oxime <=> (Z)-2-methylbutanal oxime | dG'0 0.0 +/- 0.0 kcal/mol (eQuilibrator)
5. rxn25731 | RXN-9641.c | (Z)-2-methylbutanal oxime => H2O + 2-methylbutyronitrile | EC 1.14.13.-
6. rxn25732 | RXN-9642.c | NADPH + O2 + H+ + 2-methylbutyronitrile => H2O + NADP + 2-Hydroxy-2-methylbutyronitriles | EC 1.14.13.-
7. rxn25733 | RXN-9643.c | 2-Hydroxy-2-methylbutyronitriles + UDP-GLUCOSE <=> UDP + H+ + Lotaustralin | EC 2.4.1.63
8. rxn37424 | RXN-9643.c.metaexp.CPD-12575_CPD-12699 | UDP-glucose + (2R)-2-Hydroxy-2-methylbutanenitrile <=> UDP + H+ + Lotaustralin | EC 2.4.1.63
9. rxn37425 | RXN-9643.c.metaexp.CPD-12575_CPD-12700 | UDP-glucose + 2-Hydroxy-2-methylbutyronitriles <=> UDP + H+ + Lotaustralin | EC 1.11.1.13, 1.16.3.-, 2.4.1.25, 2.4.1.63, 2.4.1.8, 3.2.1.20, 4.2.1.131
10. rxn45268 | CYP79D3 | O2 + L-Isoleucine + Reduced flavin <=> H2O + 2 H+ + Flavin + 2-(hydroxyamino)-3-methylpentanoate
11. rxn41726 | CYP79D3 | O2 + Reduced flavin + 2-(hydroxyamino)-3-methylpentanoate <=> H2O + H+ + Flavin + N,N-dihydroxy-L-isoleucine
12. rxn37423 | RXN-9642.c.metaexp.CPD-12699 | NADPH + O2 + H+ + 2-methylbutyronitrile => H2O + NADP + (2R)-2-Hydroxy-2-methylbutanenitrile | EC 1.14.13.-
13. rxn43953 | unnamed reaction | O2 + Reduced flavin + 2-methylbutyronitrile <=> H2O + H+ + Flavin + 2-Hydroxy-2-methylbutyronitriles

Classes: Cyanogenic Glucoside Biosynthesis; Nitrogen-Containing Glucoside Biosynthesis; Nitrogen-Containing Secondary Compound Biosynthesis; Secondary Metabolite Biosynthesis

Contained in: superpathway of linamarin and lotaustralin biosynthesis